Reaction: O2 + 2-Oxoglutarate + Gibberellin A9 <-> CO2 + Succinate + Gibberellin A51 (SABIO-RK)